A biochemical reaction

Equation:
3-Hydroxyaminophenol <=> Aminohydroquinone

Compounds:
* 3-Hydroxyaminophenol (C14602, C6H7NO2)
* Aminohydroquinone (C14604, C6H7NO2)

Substrate-product pairs:
* 3-Hydroxyaminophenol / Aminohydroquinone (RC01754)

Pathways:
* Aminobenzoate degradation (map00627)
* Microbial metabolism in diverse environments (map01120)

The reaction described above: 3-(hydroxyamino)phenol hydroxymutase
KEGG reaction R06988

Enzymes:
* 3-(hydroxyamino)phenol mutase (EC 5.4.4.3)

Orthologs:
* 3-(hydroxyamino)phenol mutase (glnA, K20712)

Cross-references:
* RHEA: 20580
